Complex: GluK3-GluK5 glutamate ionotropic kainate-type receptor complex
Organism: Rattus norvegicus
Complex Portal accession: CPX-8615
Also called: Glutamate receptor complex; KAR receptor complex; GRIK3/5 receptor complex; GluK3/K5 receptor complex
Assembly: Heterotetramer

An ionotropic glutamate receptor which localizes either post-synaptically to drive synaptic depolarization or pre-synaptically to regulate neurotransmitter release. Belonging to the kainate-type glutamate receptors (KARs) sub-family, GluKs are ligand-gated cation channels activated by the neurotransmitter l-glutamate. GluKs play complex roles in neural development and CNS function.

Properties: Binding to L-glutamate results in a conformational change which leads to the opening of the cation channel. This causes the conversion of a chemical signal into an electrical impulse and an influx of calcium and sodium ions, leading to membrane depolarization. The receptor then desensitizes rapidly and enters a transient inactive state, characterized by the presence of the bound agonist. GluK4-5 are obligate heterotetramers which require GluKs 1-3 to reach the neuronal surface. GluK3-GluK5 tetramers may form in a combination of a 2:2, 3:1 or 1:3 stoichiometry.

Gene Ontology: kainate selective glutamate receptor complex (GO:0032983); glutamate binding (GO:0016595); kainate selective glutamate receptor activity (GO:0015277); glutamate receptor signaling pathway (GO:0007215); glutamatergic synapse (GO:0098978)

Components:
- Grik3 (Glutamate receptor ionotropic, kainate 3, UniProt P42264), 3 copies
- Grik5 (Glutamate receptor ionotropic, kainate 5, UniProt Q63273), 3 copies

Evidence: physical interaction evidence used in manual assertion (ECO:0000353); intact:EBI-48421576
References: PMID 34706237